Pathway: L-histidine biosynthesis
Organism: Streptococcus sanguinis (strain SK36)

Class: Amino-acid biosynthesis

Sub-pathway: L-histidine from 5-phospho-alpha-D-ribose 1-diphosphate
Step 1 of 9: ATP phosphoribosyltransferase, gene hisG (SSA_1447), UniProt A3CNT5, EC 2.4.2.17
  1-(5-phospho-beta-D-ribosyl)-ATP + diphosphate = 5-phospho-alpha-D-ribose 1-diphosphate + ATP [RHEA:18473]
  Location: Cytoplasm
  Function: Catalyzes the condensation of ATP and 5-phosphoribose 1-diphosphate to form N'-(5'-phosphoribosyl)-ATP (PR-ATP). Has a crucial role in the pathway because the rate of histidine biosynthesis seems to be controlled primarily by regulation of HisG enzymatic activity.
  Evidence for the pathway: by sequence model
Step 1 of 9: ATP phosphoribosyltransferase regulatory subunit, gene hisZ (SSA_1448), UniProt A3CNT6
  Location: Cytoplasm
  Function: Required for the first step of histidine biosynthesis. May allow the feedback regulation of ATP phosphoribosyltransferase activity by histidine.
  Evidence for the pathway: by sequence model
Step 2 of 9: Phosphoribosyl-ATP pyrophosphatase, gene hisE (SSA_1440), UniProt A3CNS8, EC 3.6.1.31
  1-(5-phospho-beta-D-ribosyl)-ATP + H2O = 1-(5-phospho-beta-D-ribosyl)-5'-AMP + diphosphate + H(+) [RHEA:22828]
  Location: Cytoplasm
  Evidence for the pathway: by sequence model
Step 3 of 9: Phosphoribosyl-AMP cyclohydrolase, gene hisI (SSA_1441), UniProt A3CNS9, EC 3.5.4.19
  1-(5-phospho-beta-D-ribosyl)-5'-AMP + H2O = 1-(5-phospho-beta-D-ribosyl)-5-[(5-phospho-beta-D-ribosylamino)methylideneamino]imidazole-4-carboxamide [RHEA:20049]
  Cofactors: Mg(2+), Zn(2+)
  Location: Cytoplasm
  Evidence for the pathway: by sequence model
Step 4 of 9: 1-(5-phosphoribosyl)-5-[(5-phosphoribosylamino)methylideneamino] imidazole-4-carboxamide isomerase, gene hisA (SSA_1443), UniProt A3CNT1, EC 5.3.1.16
  1-(5-phospho-beta-D-ribosyl)-5-[(5-phospho-beta-D-ribosylamino)methylideneamino]imidazole-4-carboxamide = 5-[(5-phospho-1-deoxy-D-ribulos-1-ylimino)methylamino]-1-(5-phospho-beta-D-ribosyl)imidazole-4-carboxamide [RHEA:15469]
  Location: Cytoplasm
  Evidence for the pathway: by sequence model
Step 5 of 9: Imidazole glycerol phosphate synthase subunit HisF, gene hisF (SSA_1442), UniProt A3CNT0, EC 4.3.2.10
  5-[(5-phospho-1-deoxy-D-ribulos-1-ylimino)methylamino]-1-(5-phospho-beta-D-ribosyl)imidazole-4-carboxamide + L-glutamine = D-erythro-1-(imidazol-4-yl)glycerol 3-phosphate + 5-amino-1-(5-phospho-beta-D-ribosyl)imidazole-4-carboxamide + L-glutamate + H(+) [RHEA:24793]
  Location: Cytoplasm
  Evidence for the pathway: by sequence model
Step 5 of 9: Imidazole glycerol phosphate synthase subunit HisH, gene hisH (SSA_1444), UniProt A3CNT2, EC 4.3.2.10, 3.5.1.2
  5-[(5-phospho-1-deoxy-D-ribulos-1-ylimino)methylamino]-1-(5-phospho-beta-D-ribosyl)imidazole-4-carboxamide + L-glutamine = D-erythro-1-(imidazol-4-yl)glycerol 3-phosphate + 5-amino-1-(5-phospho-beta-D-ribosyl)imidazole-4-carboxamide + L-glutamate + H(+) [RHEA:24793]
  L-glutamine + H2O = L-glutamate + NH4(+) [RHEA:15889]
  Location: Cytoplasm
  Evidence for the pathway: by sequence model
Step 6 of 9: Imidazoleglycerol-phosphate dehydratase, gene hisB (SSA_1445), UniProt A3CNT3, EC 4.2.1.19
  D-erythro-1-(imidazol-4-yl)glycerol 3-phosphate = 3-(imidazol-4-yl)-2-oxopropyl phosphate + H2O [RHEA:11040]
  Location: Cytoplasm
  Evidence for the pathway: by sequence model
Step 7 of 9: Histidinol-phosphate aminotransferase, gene hisC (SSA_1449), UniProt A3CNT7, EC 2.6.1.9
  L-histidinol phosphate + 2-oxoglutarate = 3-(imidazol-4-yl)-2-oxopropyl phosphate + L-glutamate [RHEA:23744]
  Cofactors: pyridoxal 5'-phosphate
  Evidence for the pathway: by sequence model
